MNXR133923: UMP/CMP kinase

Reaction: Gemcitabine diphosphate + ADP = Gemcitabine monophosphate + ATP
Not balanced or not checked.
EC numbers: 2.7.4.14 (UMP/CMP kinase)

The same reaction in each source database:
- SABIO-RK 9700: ATP + Gemcitabine monophosphate = ADP + Gemcitabine diphosphate
